EC 4.2.1.92, hydroperoxide dehydratase (SABIO-RK enzyme)
Other names: (9Z,11E,15Z)-(13S)-hydroperoxyoctadeca-9,11,15-trienoate 12,13-hydro-lyase [(9Z,15Z)-(13S)-12,13-epoxyoctadeca-9,11,15-trienoate-forming]; hydroperoxide isomerase; linoleate hydroperoxide isomerase; linoleic acid hydroperoxide isomerase; HPI; (9Z,11E,14Z)-(13S)-hydroperoxyoctadeca-9,11,14-trienoate 12,13-hydro-lyase; (9Z,11E,14Z)-(13S)-hydroperoxyoctadeca-9,11,14-trienoate 12,13-hydro-lyase [(9Z)-(13S)-12,13-epoxyoctadeca-9,11-dienoate-forming]; allene oxide synthase; AOS
Class: Lyases > Carbon-oxygen lyases > Hydro-lyases

Reactions measured:
- (9Z,11E,14Z)-(13S)-Hydroperoxyoctadeca-(9,11,14)-trienoate <-> H2O + (9Z)-(13S)-12,13-Epoxyoctadeca-9,11-dienoate
- (9Z,11E,15Z)-(13S)-Hydroperoxyoctadeca-(9,11,15)-trienoate <-> H2O + Epoxide
- (9Z,11E)-(13S)-13-Hydroperoxyoctadeca-9,11-dienoate <-> H2O + Epoxide
- (10E,12Z,15Z)-(9S)-Hydroperoxyoctadeca-(10,12,15)-trienoate <-> H2O + Epoxide
- 9(S)-HPODE <-> H2O + Epoxide